(1R,6S)-1,6-dihydroxycyclohexa-2,4-diene-1-carboxylate:NAD+ oxidoreductase (decarboxylating)
KEGG reaction R00813

Equation:
(1R,6S)-1,6-Dihydroxycyclohexa-2,4-diene-1-carboxylate + NAD+ <=> Catechol + NADH + CO2 + H+

Compounds:
- NAD+ (C00003, C21H28N7O14P2)
- NADH (C00004, C21H29N7O14P2)
- CO2 (C00011, CO2)
- H+ (C00080, H)
- Catechol (C00090, C6H6O2)
- (1R,6S)-1,6-Dihydroxycyclohexa-2,4-diene-1-carboxylate (C06321, C7H8O4)

Substrate-product pairs:
- NAD+ / NADH (RC00001)
- Catechol / (1R,6S)-1,6-Dihydroxycyclohexa-2,4-diene-1-carboxylate (RC00271)

Pathways:
- Benzoate degradation (map00362)
- Metabolic pathways (map01100)
- Microbial metabolism in diverse environments (map01120)
- Degradation of aromatic compounds (map01220)

Modules:
- Benzoate degradation, benzoate => catechol / methylbenzoate => methylcatechol (M00551)

Enzymes:
- 1,6-dihydroxycyclohexa-2,4-diene-1-carboxylate dehydrogenase (EC 1.3.1.25)

Orthologs:
- dihydroxycyclohexadiene carboxylate dehydrogenase (benD-xylL, K05783)

Comment:
- BenD

Cross-references:
- RHEA: 11563
